Reaction: NADP+ + D-Arabinose <-> H+ + NADPH + D-Arabinono-1,4-lactone (SABIO-RK)

Canis familiaris: trans-1,2-dihydrobenzene-1,2-diol dehydrogenase (EC 1.3.1.20), DHDH (Q9TV68). Source: Identity of dimeric dihydrodiol dehydrogenase as NADP(+)-dependent D-xylose dehydrogenase in pig liver (PMID 11306093).
  NADP+ + D-Arabinose => NADPH + D-Arabinono-1,4-lactone + H+; tissue liver; rate law Sequential ordered Bi Bi; pH 7.5, 25 °C; Vmax 1.833e-05 mol s^-1 g^-1, concentration(NADP+) 0.00025 M, Km(D-Arabinose) 0.063 M
Macaca fuscata: trans-1,2-dihydrobenzene-1,2-diol dehydrogenase (EC 1.3.1.20), DHDH (Q7JK39). Source: Identity of dimeric dihydrodiol dehydrogenase as NADP(+)-dependent D-xylose dehydrogenase in pig liver (PMID 11306093).
  NADP+ + D-Arabinose => D-Arabinono-1,4-lactone + NADPH + H+; tissue kidney; rate law Sequential ordered Bi Bi; pH 7.5, 25 °C; concentration(NADP+) 0.00025 M, Km(D-Arabinose) 0.118 M, Vmax 5.167e-05 mol s^-1 g^-1
Oryctolagus cuniculus: trans-1,2-dihydrobenzene-1,2-diol dehydrogenase (EC 1.3.1.20), DHDH (Q9TV70). Source: Identity of dimeric dihydrodiol dehydrogenase as NADP(+)-dependent D-xylose dehydrogenase in pig liver (PMID 11306093).
  D-Arabinose + NADP+ => NADPH + H+ + D-Arabinono-1,4-lactone; tissue lens; rate law Sequential ordered Bi Bi; pH 7.5, 25 °C; Km(D-Arabinose) 0.072 M, Vmax 2.5e-05 mol s^-1 g^-1, concentration(NADP+) 0.00025 M
Sus scrofa: D-xylose 1-dehydrogenase (NADP+) (EC 1.1.1.179), DHDH (Q9TV69). Source: NADP(+)-dependent D-xylose dehydrogenase from pig liver. Purification and properties (PMID 2327952).
  D-Arabinose + NADP+ => NADPH + D-Arabinono-1,4-lactone + H+; tissue liver; pH 7.5, 30 °C; concentration(NADP+) 0.0005 M, Km(D-Arabinose) 0.13 M, kcat/Km(D-Arabinose) 69 M^-1 s^-1, kcat 9 s^-1, Vmax 2e-05 mol s^-1 g^-1
Sus scrofa: trans-1,2-dihydrobenzene-1,2-diol dehydrogenase (EC 1.3.1.20), DHDH (Q9TV69). Source: Identity of dimeric dihydrodiol dehydrogenase as NADP(+)-dependent D-xylose dehydrogenase in pig liver (PMID 11306093).
  D-Arabinose + NADP+ => D-Arabinono-1,4-lactone + H+ + NADPH; tissue liver; rate law Sequential ordered Bi Bi; pH 7.5, 25 °C; Km(D-Arabinose) 0.03 M, concentration(NADP+) 0.00025 M, Vmax 1.5e-05 mol s^-1 g^-1
Trichoderma reesei: D-xylose 1-dehydrogenase (NADP+) (EC 1.1.1.179).
  D-Arabinose + NADP+ => D-Arabinono-1,4-lactone + NADPH + H+; rate law Michaelis-Menten; recombinant; pH 8.1, 30 °C; concentration(NADP+) 0.0008 M, Vmax 0.0001 katal g^-1, Km(D-Arabinose) 0.39 M, kcat 4.4 s^-1, Vmax/Km(D-Arabinose) 11 M^-1 s^-1